Drug: Remzistotug (USAN/INN)
KEGG drug D13272

Properties:
Formula: C6530H10138N1718O2096S42
Exact mass: 147502.7793
Mol weight: 147593.42
Type: Peptide Monoclonal antibody
Sequence: (Heavy chain) QVQLVQSGAE VKKPGSSVKV SCKASGGTFS SAAISWVRQA PGQGLEWMGN IIPIVGIANY AQKFQGRVTI TADESTSTAY MELSSLRSED TAVYYCARDT GRGYTRHFWF DPWGQGTLVT VSSASTKGPS VFPLAPSSKS TSGGTAALGC LVKDYFPEPV TVSWNSGALT SGVHTFPAVL QSSGLYSLSS VVTVPSSSLG TQTYICNVNH KPSNTKVDKK VEPKSCDKTH TCPPCPAPEL LGGPSVFLFP PKPKDTLMIS RTPEVTCVVV DVSHEDPEVK FNWYVDGVEV HNAKTKPREE QYNSTYRVVS VLTVLHQDWL NGKEYKCKVS NKALPAPIEK TISKAKGQPR EPQVYTLPPS RDELTKNQVS LTCLVKGFYP SDIAVEWESN GQPENNYKTT PPVLDSDGSF FLYSKLTVDK SRWQQGNVFS CSVMHEALHN HYTQKSLSLS PGK (Light chain) DIQMTQSPSS LSASVGDRVT ITCRASQSIS SYLNWYQQKP GKAPKLLIYA ASSLQSGVPS RFSGSGSGTD FTLTISSLQP EDFATYYCQQ SDILYTFGGG TKVEIKRTVA APSVFIFPPS DEQLKSGTAS VVCLLNNFYP REAKVQWKVD NALQSGNSQE SVTEQDSKDS TYSLSSTLTL SKADYEKHKV YACEVTHQGL SSPVTKSFNR GEC (Disulfide bridge: H22-H96, H150-H206, H226-L213, H232-H'232, H235-H'235, H267-H327, H373-H431, H'22-H'96, H'150-H'206, H'226-L'213, H'267-H'327, H'373-H'431, L23-L88, L133-L193, L'23-L'88, L'133-L'193)

Efficacy:
Antineoplastic

Targets:
PVRIG (CD112R)

Classification:
Target-based classification of drugs > Cell surface molecules and ligands > Other cell surface molecules > CD molecules > PVRIG (CD112R)

Cross-references:
CAS: 2920425-39-2
PubChem: 527701175
